DAPP1 (Homo sapiens): relations recorded in PhosphoSitePlus

DAPP1 has its phosphorylation controlled by LCK [PMID 10770799, 10880360, 11102801, 14688341, 15247305, 15494510 and 14 more]; LYN [PMID 10770799, 10880360, 11102801, 14688341, 15247305, 15494510 and 14 more]; SRC [PMID 10770799, 10880360, 11102801, 14688341, 15247305, 15494510 and 14 more].
DAPP1 has its state changed by LCK [PMID 1374684, 1381348, 2466336, 2833705, 7543144, 7624799 and 136 more]; LYN [PMID 1374684, 1381348, 2466336, 2833705, 7543144, 7624799 and 136 more]; SRC [PMID 1374684, 1381348, 2466336, 2833705, 7543144, 7624799 and 136 more].